Text mining of the figure suggests these Homo sapiens genes: SLC9A6, RICTOR, DFFA, ZFYVE9, SAR1A, FABP7

Caption: Overview of the technical analyses described in the article. eDNA, extracellular DNA; PIA, polysaccharide intercellular adhesion; icaA, intercellular adhesion A; icaD, intercellular adhesion D; and FnbB, fibronectin-binding protein B. The red solid box represents upregulated metabolite levels, and the blue box represents the downregulated levels. The blue dashed box represents the fatty acid degradation pathway, the yellow dashed box represents the citrate cycle pathway, and the red box represents glyoxylate and dicarboxylate metabolism.
Paper: Andrographolide Sulfonate Is a Promising Treatment to Combat Methicillin-resistant Staphylococcus aureus and Its Biofilms. Lulu Zhang, et al. Front Pharmacol. 2021;12:720685. PMC8481920, F10
Pathway figure: Andrographolide Sulfonate Is a Promising Treatment to Combat Methicillin-resistant Staphylococcus aureus and Its Biofilms
